sarcophine
Mus musculus, Comparative Toxicogenomics Database, MeSH C014804

Sarcophine results in decreased activity of protein:
- Parp1 (PMID 24689276)

Effects on cell and tissue processes:
- sarcophine results in decreased cellular metabolic process, in Skin, Cell Line, Tumor (PMID 24689276)
- sarcophine results in decreased DNA biosynthetic process, in Skin, Cell Line, Tumor (PMID 24689276)
